L-threonine biosynthesis in Methanocaldococcus jannaschii (strain ATCC 43067 / DSM 2661 / JAL-1 / JCM 10045 / NBRC 100440) (Methanococcus jannaschii)

Class: Amino-acid biosynthesis

Sub-pathway: L-threonine from L-aspartate
Step 1 of 5: Probable aspartokinase, gene MJ0571, UniProt Q57991, EC 2.7.2.4
  L-aspartate + ATP = 4-phospho-L-aspartate + ADP [RHEA:23776]
Step 2 of 5: Aspartate-semialdehyde dehydrogenase, gene asd (MJ0205), UniProt Q57658, EC 1.2.1.11
  L-aspartate 4-semialdehyde + phosphate + NADP(+) = 4-phospho-L-aspartate + NADPH + H(+) [RHEA:24284] PMID:16225889
  Evidence for the pathway: by sequence model
Step 3 of 5: Homoserine dehydrogenase, gene hom (MJ1602), UniProt Q58997, EC 1.1.1.3
  L-aspartate 4-semialdehyde + NADPH + H(+) => L-homoserine + NADP(+) [RHEA:15761]
  L-aspartate 4-semialdehyde + NADH + H(+) => L-homoserine + NAD(+) [RHEA:15757]
  Cofactors: a metal cation
  Evidence for the pathway: by similarity
Step 4 of 5: Homoserine kinase, gene thrB (MJ1104), UniProt Q58504, EC 2.7.1.39
  L-homoserine + ATP = O-phospho-L-homoserine + ADP + H(+) [RHEA:13985]
  Location: Cytoplasm
  Function: Catalyzes the ATP-dependent phosphorylation of L-homoserine to L-homoserine phosphate.
Step 5 of 5: Threonine synthase, gene thrC (MJ1465), UniProt Q58860, EC 4.2.3.1
  O-phospho-L-homoserine + H2O = L-threonine + phosphate [RHEA:10840]
  Cofactors: pyridoxal 5'-phosphate
  Function: Catalyzes the gamma-elimination of phosphate from L-phosphohomoserine and the beta-addition of water to produce L-threonine.
